Organism: Escherichia coli
Category: Protein

Summary
The DnaA replication operon consists of the genes dnaA, dnaN and recF. This operon can be regulated by two promoters, one at -232 and the other at -153. The promoter at -232 is activated by an ArgP DNA-binding transcriptional activator binding to either 219.5, -49.5 or -69.5 and it can be repressed by a DnaA-ATP transcriptional dual regulator binding to 23 bp downstream the promoter. The second promoter is activated and repressed by DnaA binding to -40, -51, or -61 , and repressed by DnaA binding to -57

Proteins
Chromosomal replication initiator protein DnaA (dnaA, P03004)

Metabolites
Adenosine triphosphate

Steps
1. Chromosomal replication initiator protein DnaA (dnaA) + Adenosine triphosphate => Chromosomal replication initiator protein DnaA (dnaA)

Pathway: Operon: Replication (DnaA) Repression III (SMP0002245, PW002313)